One subsystem of Curated model of A. baumannii ATCC 19606 (BioModels MODEL2406250008), a genome-scale metabolic model of Acinetobacter baumannii ATCC 19606 = CIP 70.34 = JCM 6841: 1 reaction and 8 genes.

1. synthesis of heptadecanoyl-[acyl-carrier protein], EC 1.1.1.100, 1.3.1.9, 2.3.1.41, 2.3.1.180, 4.2.1.-
   Propanoyl-[acyl-carrier protein] + 7 Malonyl-[acyl-carrier protein] + 14 NADPH -> 14 NADP+ + Heptadecanoyl-[acyl-carrier protein] + 7 CO2 + 7 Acyl-carrier protein  (cytoplasm)
   Genes: PROKKA_03462 and PROKKA_00604 and (PROKKA_03267 or PROKKA_02588 or PROKKA_02772 or PROKKA_00377) and PROKKA_00091 and PROKKA_02657

Subsystem: Fatty acid biosynthesis (heptadecanoic acid; c17:0)